MNXR158506: Very-Long-Chain (3R)-3-Hydroxyacyl Coenzyme A Dehydratase

Reaction: (3S)-hydroxy-(9Z)-eicosenoyl-CoA = (2E,9Z)-eicosadienoyl-CoA + H2O
Mass and charge balanced.

The same reaction in each source database:
- BiGG HMR_2349 (Very-Long-Chain (3R)-3-Hydroxyacyl Coenzyme A Dehydratase): H2O H2O + Trans,Cis-2,9-Eicosadienoyl Coenzyme A = 3(S)-Hydroxy-9-Cis-Eicosenoyl Coenzyme A
